H4C16 (Homo sapiens): relations recorded in NCI Pathway Interaction Database
The pairs below are inferred automatically from reactions and complexes. Any citations are for those, not for the pair itself.

H4C16 has its state changed by HDAC10 [PMID 8843877, 9139820, 9150135, 9150137, 9651585, 9790534 and 51 more]; HDAC9.